Left side:
- (3R)-hydroxy-(5Z)-dodecenoyl-[ACP]: GENERIC:14043; reactive part O-[S-(3R)-hydroxy-(5Z)-dodecenoylpantetheine-4'-phosphoryl]-L-serine residue (CHEBI:138411)
Right side:
- (2E,5Z)-dodecadienoyl-[ACP]: GENERIC:14044; reactive part O-[S-(2E,5Z-dodecadienoylpantetheine)-4'-phosphoryl]-L-serine residue (CHEBI:138413)
- H2O [water]: CHEBI:15377; formula H2O, charge 0; SMILES O
Reaction SMILES (left to right): *N[C@@H](COP(=O)([O-])OCC(C)(C)[C@@H](O)C(=O)NCCC(=O)NCCSC(=O)C[C@H](O)C/C=C\CCCCCC)C(*)=O>>*N[C@@H](COP(=O)([O-])OCC(C)(C)[C@@H](O)C(=O)NCCC(=O)NCCSC(=O)/C=C/C/C=C\CCCCCC)C(*)=O.[H]O[H]
Status: approved, chemically balanced.

Literature: PMID:8910376

These participants make up RHEA:54948: (3R)-hydroxy-(5Z)-dodecenoyl-[ACP] = (2E,5Z)-dodecadienoyl-[ACP] + H2O
